Automatic matches of the figure's words to Homo sapiens gene names (unchecked): PDE1A, PDE2A, PDE4A, PDE4D, PDE8A, PDE6B, PDE8B, PDE1C, PDE3A, PDE3B, PDE4B, PDE4C, PDE6A, PDE6C, PDE7A, PDE9A, PDE1B, PDE10A, PDE7B, PDE11A

Caption: The thyroid hormone synthesis pathway. The binding of the Thyroid Stimulating Hormone (TSH) triggers synthesis of thyroglobulin, a thyroid hormone precursor, through a cAMP-dependent pathway. This pathway can be inactivated by phosphodiesterases (PDEs) such as PDE10A. The thyroglobulin precursor is discharged into the follicle lumen. Enzymes attach idoine to tyrosines (a part of the thyroglobulin molecule), and the iodinated tyrosines are joined together to form T3 and T4. These molecules are endocytosed into the follicle where lysosomal enzymes cleave the thyroid hormones T4 and T3 from thyrogolobulin, and the hormones are released into the blood stream. Decreased expression of PDEs increases the synthesis of thyroglobulin, thus increasing thyroid hormone production.
Paper: Human adaptation to extreme environmental conditions. Melissa Ilardo, et al. Curr Opin Genet Dev. ;53:77-82. PMC7193766, F3
Pathway figure: Thyroid hormone synthesis pathway
